Transcription factor: Gcm2 (glial cells missing homolog 2)
Species: Mus musculus
Database: TRRUST v2
Content: regulatory links found by sentence-based text mining and checked by hand

Activated targets (1):
- Pth (parathyroid hormone): PMID 21713993
